# BMI1-HPH1-HPH2 complex

Organism: Homo sapiens
Source: CORUM
Cell line: U2OS cells
Purification: anti bait coimmunoprecipitation; cosedimentation through density gradient
Reference: PMID 9121482

Subunits (3):
- BMI1 (BMI1 proto-oncogene, polycomb ring finger): Polycomb complex protein BMI-1
- PHC1 (polyhomeotic homolog 1): Polyhomeotic-like protein 1
- PHC2 (polyhomeotic homolog 2): Polyhomeotic-like protein 2

Functions: DNA binding; nucleus; RNA biosynthetic process; negative regulation of DNA-templated transcription
